# APBB1 (amyloid beta precursor protein binding family B member 1)

Organism: Homo sapiens
Source: CollecTRI
Content: signed transcription factor to target gene interactions collected from curated and text-mined resources

Repressed targets (2):
- CLU (clusterin): GOA; PMID 21803450
- GMPS (guanosine monophosphate synthase): TRRUST; PMID 21453247
